Regulon: Lysine regulon
Species: Bacillus subtilis subsp. subtilis str. 168
Database: RegPrecise 3
Biological process: Lysine biosynthesis
Effector: Lysine
Regulator family: RF00168
Regulog: Lysine - Bacillales
Regulator type: RNA regulatory element
Size: 2 genes in 2 operons
Method: comparative genomics reconstruction; positions are relative to the first gene's start codon

Regulated operons:
- yvsH. Element: TCAGTGAGGTAGAGG... at -284 (score 114.4). Genes: yvsH (BSU33330): Putative lysine permease.
- lysC. Element: TGGTGAAGATAGAGG... at -306 (score 137.5). Genes: lysC (BSU28470): Aspartokinase (EC 2.7.2.4).
